SN-38 (cpd08049) in ModelSEED biochemistry

formula C22H20N2O5, charge 0, mass 392.0; SMILES CCc1c2c(nc3ccc(O)cc13)-c1cc3c(c(=O)n1C2)COC(=O)[C@]3(O)CC; InChIKey FJHBVJOVLFPMQE-QFIPXVFZSA-N

Synonyms: (4S)-4,11-diethyl-4,9-dihydroxy-1H-pyrano[3',4':6,7]indolizino[1,2-b]quinoline-3,14(4H,12H)-dione; 10-Hydroxy-7-ethylcamptothecin; 7-Ethyl-10-hydroxy-20(S)-camptothecin; 7-Ethyl-10-hydroxycamptothecin; NK 012; NK-012; SN 38; SN 38 lactone

KEGG C11173; ChEBI 8988

Formed in:
- Irinotecan => SN-38 (rxn11783, EC 3.1.1.1)
- NPC => SN-38 (rxn11786, EC 3.1.1.1)
- H2O + Irinotecan <=> H+ + SN-38 + 1,4'-Bipiperidine-1'-carboxylic acid (rxn12028, EC 3.1.1.1)
- H2O + NPC <=> H+ + SN-38 + 4-Amino-1-piperidinecarboxylic acid (rxn12030, EC 3.1.1.1)
Consumed in:
- UDPglucuronate + SN-38 => UDP + H+ + SN-38G (rxn11787, EC 2.4.1.17)
- Glucuronate + SN-38 => H2O + SN-38G (rxn11788, EC 3.2.1.31)
- beta-D-Glucuronic acid + SN-38 => H2O + SN-38G (rxn15727, EC 3.2.1.31)